NARF (Homo sapiens): relations recorded in Comparative Toxicogenomics Database

NARF is affected by 17beta-estradiol [PMID 22217510, 23019147, 32145629]; N(alpha)-methyl-L-tryptophan [PMID 31054353]; Resveratrol [PMID 23557933]; Zinc deficiency [PMID 22171008]; all-trans-retinoic acid [PMID 33167477]; benzene [PMID 19162166]; benzo[a]pyrene [PMID 27901495, 30157460]; benzo[e]pyrene [PMID 30157460]; bisphenol A [PMID 21786754, 23019147, 25181051, 30903817, 32145629]; carbamazepine [PMID 25979313]; cisplatin [PMID 27392435]; copper(II) sulfate [PMID 19549813]; cyclosporin A [PMID 19770486, 25562108]; doxorubicin [PMID 29803840]; gallic acid [PMID 34408198]; genistein [PMID 23019147]; leflunomide [PMID 28988120]; methapyrilene [PMID 30157460]; methyl methanesulfonate [PMID 23649840]; norethisterone acetate [PMID 22217510]; paracetamol [PMID 22230336, 33387578]; phenobarbital [PMID 19159669]; selenomethionine [PMID 17222674]; temozolomide [PMID 31758290]; trichostatin A [PMID 28542535].
NARF is affected by urethane [PMID 28818685]; valproic acid [PMID 21427059, 23179753, 25979313, 29154799].